Automatic matches of the figure's words to Homo sapiens gene names (unchecked): TNF, RIPK1, RIPK3, MLKL

Caption: Necroptosis activation in AD. Protein misfolding and accumulation leads to activation of the TNF signaling pathway. TNFR1 activation results in the recruitment of RIPK1. In the absence of caspase-8 activity, RIPK1 interacts with RIPK3 to form the necrosome. MLKL is recruited to the complex and phosphorylated by pRIPK3, which triggers its oligomerization and translocation to the plasma membrane, where executes necroptosis
Paper: Therapeutic implications of necroptosis activation in Alzheimer´s disease. Elizabeth Carrazana, et al. Alzheimers Res Ther. 2024;16(NA). PMC11670415, F1
Pathway figure: Necroptosis activation in AD
